EMC3 (transmembrane protein 111)
Signalling relations curated in SPIKE. Organism: Homo sapiens.

Interacts with: IKBKE (Y2H) [PMID 17145710]